# G protein-coupled receptor 17
KEGG ortholog K08404
Symbol: GPR17

[Functional classification]
- KEGG Orthology (KO) > Brite Hierarchies > Protein families: signaling and cellular processes > G protein-coupled receptors
- G protein-coupled receptors > Rhodopsin family > Others > Orphan GPCRs / unclassified GPCRs

[Genes in model organisms]
- Homo sapiens (human): GPR17
- Mus musculus (house mouse): Gpr17
- Rattus norvegicus (rat): Gpr17
- Danio rerio (zebrafish): si:dkey-96n2.3, gpr17

[References]
- Blasius R et al. A novel orphan G protein-coupled receptor primarily expressed in the brain is localized on human chromosomal band 2q21. J Neurochem 70:1357-65 (1998) PMID:9523551
